Ortholog: extradiol dioxygenase
KEGG ortholog K11945
Symbol: phdF
EC: 1.13.11.-

## Reactions catalysed
- Phenanthrene-3,4-diol + Oxygen <=> 2-Hydroxy-2H-benzo[h]chromene-2-carboxylate (R05650)

## Pathways
- Polycyclic aromatic hydrocarbon degradation (map00624)
- Metabolic pathways (map01100)
- Microbial metabolism in diverse environments (map01120)
- Degradation of aromatic compounds (map01220)

## References
- Pagnout C et al. Isolation and characterization of a gene cluster involved in PAH degradation in Mycobacterium sp. strain SNP11: expression in Mycobacterium smegmatis mc(2)155. Res Microbiol 158:175-86 (2007) doi:10.1016/j.resmic.2006.11.002
